Curated chemical-gene interactions, Comparative Toxicogenomics Database
Organism: Pan troglodytes

Interactions in context:
- the compound inhibits the reaction [CYP3A4 protein results in increased oxidation of 7-benzyloxy-4-trifluoromethylcoumarin] (PMID 19299527)

Compound: Benzphetamine (MeSH D001589)
